Genome-scale metabolic model of Staphylococcus epidermidis ATCC 12228 (BioModels MODEL2012220002): sep00280
Organism: Staphylococcus epidermidis ATCC 12228
19 reactions and 17 genes.

- Acetaldehyde + H2O + Nicotinamide adenine dinucleotide => Acetate + 2 H+ + Nicotinamide adenine dinucleotide - reduced in the cytosol. Aldehyde dehydrogenase (acetaldehyde, NAD) (EC 1.2.1.3, 1.2.1.5), encoded by NP_765158.1 and NP_765626.1. Rhea 25294, 25295; KEGG R00710; MetaNetX MNXR95749, MNXR657.
- Nicotinamide adenine dinucleotide + Dihydrolipolprotein H2S2X => H+ + Nicotinamide adenine dinucleotide - reduced + Lipoylprotein S2X in the cytosol. Glycine-cleavage complex (EC 1.8.1.4), encoded by NP_764349.1 or NP_764754.1. KEGG R03815; MetaNetX MNXR100069, MNXR2572.
- 3-Methyl-2-oxobutanoate + Coenzyme A + Nicotinamide adenine dinucleotide => CO2 + Nicotinamide adenine dinucleotide - reduced + Isobutyryl-CoA in the cytosol. 2-oxoisovalerate dehydrogenase (acylating; 3-methyl-2-oxobutanoate) (EC 1.2.1.25), encoded by NP_763808.1 or (NP_764751.1 and NP_764752.1 and NP_764753.1). Rhea 13997, 13998; KEGG R01210; MetaNetX MNXR102173, MNXR3956.
- Coenzyme A + Nicotinamide adenine dinucleotide + Pyruvate => Acetyl-CoA + CO2 + Nicotinamide adenine dinucleotide - reduced in the cytosol. Pyruvate dehydrogenase (EC 1.2.1.-, 1.2.1.51, 1.2.4.1, 1.8.1.4, 2.3.1.12), encoded by (NP_763632.1 and NP_764346.1) or (NP_764347.1 and NP_764348.1 and NP_764349.1). Rhea 28042, 28043; KEGG R00209; MetaNetX MNXR102425, MNXR4132.
- 2 Acetyl-CoA <=> Acetoacetyl-CoA + Coenzyme A in the cytosol. Acetyl-CoA C-acetyltransferase (EC 2.3.1.9), encoded by NP_763901.1 or NP_765939.1. Rhea 21036, 21037; KEGG R00238; MetaNetX MNXR95194, MNXR341.
- Acetoacetyl-CoA + Acetyl-CoA + H2O => Coenzyme A + H+ + Hydroxymethylglutaryl CoA in the cytosol. HMGCOASi (EC 2.3.3.10), encoded by NP_765665.1. Rhea 10188, 10189; KEGG R01978; MetaNetX MNXR2982.
- Acetyl-CoA + Butanoyl-CoA <=> 3-Oxohexanoyl-CoA + Coenzyme A in the cytosol. Acetyl-CoA C-acyltransferase (butanoyl-CoA) (r) (EC 2.3.1.16, 2.3.1.9), encoded by NP_763901.1 or NP_765939.1. Rhea 31111, 31112; KEGG R01177; MetaNetX MNXR95196, MNXR343.
- Acetyl-CoA + Hexanoyl-CoA (n-C6:0CoA) <=> 3-Oxooctanoyl-CoA + Coenzyme A in the cytosol. Acetyl-CoA C-acyltransferase (hexanoyl-CoA) (r) (EC 2.3.1.9), encoded by NP_763901.1. Rhea 31203, 31204; KEGG R04747; MetaNetX MNXR95197, MNXR344.
- Acetyl-CoA + Octanoyl-CoA (n-C8:0CoA) <=> 3-Oxodecanoyl-CoA + Coenzyme A in the cytosol. Acetyl-CoA C-acyltransferase (octanoyl-CoA) (r) (EC 2.3.1.16, 2.3.1.9), encoded by NP_763901.1. Rhea 31087, 31088; KEGG R03778; MetaNetX MNXR95198, MNXR345.
- Acetyl-CoA + Decanoyl-CoA (n-C10:0CoA) <=> 3-Oxododecanoyl-CoA + Coenzyme A in the cytosol. Acetyl-CoA C-acyltransferase (decanoyl-CoA) (r) (EC 2.3.1.9), encoded by NP_763901.1. Rhea 31183, 31184; KEGG R04742; MetaNetX MNXR95199, MNXR346.
- Acetyl-CoA + Dodecanoyl-CoA (n-C12:0CoA) <=> 3-Oxotetradecanoyl-CoA + Coenzyme A in the cytosol. Acetyl-CoA C-acyltransferase (dodecanoyl-CoA) (r) (EC 2.3.1.16, 2.3.1.9), encoded by NP_763901.1. Rhea 31091, 31092; KEGG R03858; MetaNetX MNXR95201, MNXR347.
- Acetyl-CoA + Tetradecanoyl-CoA (n-C14:0CoA) <=> 3-Oxohexadecanoyl-CoA + Coenzyme A in the cytosol. Acetyl-CoA C-acyltransferase (tetradecanoyl-CoA) (r) (EC 2.3.1.155, 2.3.1.16, 2.3.1.9), encoded by NP_763901.1. Rhea 18161, 18162; KEGG R03991; MetaNetX MNXR95203, MNXR348.
- Nicotinamide adenine dinucleotide + Dihydrolipoamide => H+ + Nicotinamide adenine dinucleotide - reduced + Lipoamide in the cytosol. Pyruvate dehydrogenase (dihydrolipoamide dehydrogenase) reversible (EC 1.8.1.-, 1.8.1.4), encoded by NP_764349.1 or NP_764754.1. Rhea 33059, 33060; KEGG R01698; MetaNetX MNXR100066, MNXR55548.
- H2O + Nicotinamide adenine dinucleotide phosphate + Succinic semialdehyde => 2 H+ + Nicotinamide adenine dinucleotide phosphate - reduced + Succinate in the cytosol. Succinate-semialdehyde dehydrogenase (NADP) (EC 1.2.1.16, 1.2.1.79), encoded by NP_765275.1. Rhea 13213, 13214; KEGG R00714; MetaNetX MNXR104541, MNXR4910.
- 2-Oxoglutarate + L-Isoleucine <=> (S)-3-Methyl-2-oxopentanoate + L-Glutamate in the cytosol. Isoleucine transaminase (EC 2.6.1.42), encoded by NP_763873.1. Rhea 24801, 24802; KEGG R02199; MetaNetX MNXR96228, MNXR31743.
- (S)-3-Methyl-2-oxopentanoate + Coenzyme A + Nicotinamide adenine dinucleotide => CO2 + Nicotinamide adenine dinucleotide - reduced + 2-Methylbutanoyl-CoA in the cytosol. 2-oxoisovalerate dehydrogenase (acylating; 3-methyl-2-oxopentanoate) (EC 1.2.1.-, 1.2.1.25), encoded by NP_763808.1 or (NP_764751.1 and NP_764752.1 and NP_764753.1). Rhea 30907, 30908; KEGG R03171; MetaNetX MNXR102174, MNXR3957.
- 2-Oxoglutarate + L-Leucine <=> 4-Methyl-2-oxopentanoate + L-Glutamate in the cytosol. Leucine transaminase (EC 2.6.1.42, 2.6.1.6, 2.6.1.67), encoded by NP_763873.1. Rhea 18321, 18322; KEGG R01090; MetaNetX MNXR96229, MNXR31792.
- 4-Methyl-2-oxopentanoate + Coenzyme A + Nicotinamide adenine dinucleotide => CO2 + Nicotinamide adenine dinucleotide - reduced + Isovaleryl-CoA in the cytosol. 2-oxoisovalerate dehydrogenase (acylating; 4-methyl-2-oxopentaoate) (EC 1.2.1.-, 1.2.1.25), encoded by NP_763808.1 or (NP_764751.1 and NP_764752.1 and NP_764753.1). Rhea 25177, 25178; KEGG R01651; MetaNetX MNXR102172, MNXR3955.
- 3-Methyl-2-oxobutanoate + L-Glutamate => 2-Oxoglutarate + L-Valine in the cytosol. Valine transaminase (EC 2.6.1.42, 2.6.1.6), encoded by NP_763873.1. Rhea 24813, 24814; KEGG R01214; MetaNetX MNXR96230, MNXR32586.